# Heparin-binding growth factor 2 (gene FGF2, UniProt P03969, BMDBP01391)

Organism: Bos taurus
Type: enzyme
General function: Involved in growth factor activity
Specific function: Acts as a ligand for FGFR1, FGFR2, FGFR3 and FGFR4. Also acts as an integrin ligand which is required for FGF2 signaling. Binds to integrin ITGAV:ITGB3. Plays an important role in the regulation of cell survival, cell division, cell differentiation and cell migration. Functions as a potent mitogen in vitro. Can induce angiogenesis.

## Associated metabolites
Calcium; Heparin